Complex: CLEC4E-MS4A2 complex
Species: Homo sapiens
Database: CORUM
Synonyms: MINCLE-FcepsilonRIbeta complex
Functions: regulation of immune response
Purification: pull down
Reference: PMID 28751441

Subunits (2):
- MS4A2 (membrane spanning 4-domains A2): High affinity immunoglobulin epsilon receptor subunit beta
- CLEC4E (C-type lectin domain family 4 member E): C-type lectin domain family 4 member E
